An enzyme

Reaction:
- (2E,6E)-farnesyl diphosphate = (+)-(R)-gemacrene A + diphosphate

Reactions in KEGG:
- trans,trans-Farnesyl diphosphate <=> (+)-Germacrene A + Diphosphate (R07649)

Substrates:
- (2E,6E)-farnesyl diphosphate

Products:
- (+)-(R)-gemacrene A; diphosphate

Pathways:
- Sesquiterpenoid and triterpenoid biosynthesis (map00909)
- Biosynthesis of secondary metabolites (map01110)

Name of this enzyme: germacrene-A synthase
EC 4.2.3.23
Class: Lyases > Carbon-oxygen lyases > Acting on phosphates
Systematic name: (2E,6E)-farnesyl-diphosphate diphosphate-lyase [(+)-(R)-germacrene-A-forming]
Also called: germacrene A synthase; (+)-germacrene A synthase; (+)-(10R)-germacrene A synthase; GAS; 2-trans,6-trans-farnesyl-diphosphate diphosphate-lyase (germacrene-A-forming)

Comment:
- Requires Mg2+ for activity. While germacrene A is an enzyme-bound intermediate in the biosynthesis of a number of phytoalexins, e.g. EC 4.2.3.9 (aristolochene synthase) from some species and EC 4.2.3.21 (vetispiradiene synthase), it is the sole sesquiterpenoid product formed in chicory [1].

Orthologs:
- germacrene-A synthase (GAS, K14179)
- alpha-muurolene/germacrene-A/gamma-muurolene/(+)-delta-cadinol synthase (COP3, K21927)

History:
- EC 4.2.3.23 created 2006

References:
- Bouwmeester HJ et al. Isolation and characterization of two germacrene A synthase cDNA clones from chicory. Plant Physiol 129:134-44 (2002) PMID:12011345
- Prosser I et al. (+)-(10R)-Germacrene A synthase from goldenrod, Solidago canadensis; cDNA isolation, bacterial expression and functional analysis. Phytochemistry 60:691-702 (2002) PMID:12127586
- de Kraker JW et al. (+)-Germacrene A biosynthesis . The committed step in the biosynthesis of bitter sesquiterpene lactones in chicory Plant Physiol 117:1381-92 (1998) PMID:9701594
- Calvert MJ et al. Germacrene A is a product of the aristolochene synthase-mediated conversion of farnesylpyrophosphate to aristolochene. J Am Chem Soc 124:11636-41 (2002) PMID:12296728
- Chang YJ et al. Point mutation of (+)-germacrene A synthase from Ixeris dentata. Biotechnol Lett 27:285-8 (2005) PMID:15834787
